CD4 T cell signaling (SBML model, repository sybila/biodivine-boolean-models) (part 3 of 3)

Publication: PMID 25538703

Caveolin-1 (CAV1) is a vital scaffold protein heterogeneously expressed in both healthy and malignant tissue. We focus on the role of CAV1 when overexpressed in T-cell leukemia. Previously, we have shown that CAV1 is involved in cell-to-cell communication, cellular proliferation, and immune synapse formation; however, the molecular mechanisms have not been elucidated. We hypothesize that the role of CAV1 in immune synapse formation contributes to immune regulation during leukemic progression, thereby warranting studies of the role of CAV1 in CD4(+) T-cells in relation to antigen-presenting cells. To address this need, we developed a computational model of a CD4(+) immune effector T-cell to mimic cellular dynamics and molecular signaling under healthy and immunocompromised conditions (i.e., leukemic conditions). Using the Cell Collective computational modeling software, the CD4(+) T-cell model was constructed and simulated under CAV1 (+/+), CAV1 (+/-), and CAV1 (-/-) conditions to produce a hypothetical immune response. This model allowed us to predict and examine the heterogeneous effects and mechanisms of CAV1 in silico. Experimental results indicate a signature of molecules involved in cellular proliferation, cell survival, and cytoskeletal rearrangement that were highly affected by CAV1 knock out. With this comprehensive model of a CD4(+) T-cell, we then validated in vivo protein expression levels. Based on this study, we modeled a CD4(+) T-cell, manipulated gene expression in immunocompromised versus competent settings, validated these manipulations in an in vivo murine model, and corroborated acute T-cell leukemia gene expression profiles in human beings. Moreover, we can model an immunocompetent versus an immunocompromised microenvironment to better understand how signaling is regulated in patients with leukemia.

- CAV1_scaffold [cytosol]: level 1 if S_81 = 1 or S_173 = 1 or S_7 = 1; otherwise 0
   inputs: Bintegrin [cytosol] (activates), CAV1_ACTIVATOR [extracellular] (activates), Src [cytosol] (activates)
   CAV1 is independently activated by integrins. Src independently activates CAV1 via phosphorylation.
- IL2R [cytosol]: level 1 if S_176 = 1 and S_4 = 1 and S_30 = 1 and not (S_61 = 1) or S_148 = 1 and S_4 = 1 and S_30 = 1 and not (S_61 = 1); otherwise 0
   inputs: CGC [extracellular] (activates), IL2 [cytosol] (activates), IL2RB [extracellular] (activates), IL2RA [cytosol] (inhibits), IL2_e [extracellular] (activates)
   The IL2R requires CGC and IL2RB sub chains for normal affinity responses. [1] The addition of IL2RA activation creates a high affinity response of the receptor. [1]
- Shc1 [cytosol]: level 1 if S_105 = 1 or S_30 = 1 and S_69 = 1; otherwise 0
   inputs: IL2RB [extracellular] (activates), FYN [cytosol] (activates), IL2R [cytosol] (activates)
   Shc1 is phosphorylated and activated by FYN.
- GFI1 [cytosol]: level 1 if S_114 = 1 or S_138 = 1; otherwise 0
   inputs: TCR [cytosol] (activates), STAT6 [cytosol] (activates)
   STAT6 and TCR can activate GFI1. [1-4]
- IL23R [cytosol]: level 1 if S_168 = 1 and S_38 = 1 and S_146 = 1 and S_42 = 1 and S_80 = 1 or S_93 = 1 and S_38 = 1 and S_146 = 1 and S_42 = 1 and S_80 = 1; otherwise 0
   inputs: IL12RB1 [cytosol] (activates), IL23 [cytosol] (activates), STAT3 [cytosol] (activates), RORGT [cytosol] (activates), IL23_e [extracellular] (activates), GP130 [extracellular] (activates)
   GP130 and IL12RB1 come together to help bind IL23. [1-3] RORGT and STAT3 are thought to be needed for the sub units. [1,2]
- G_Actin [cytosol]: level 1 if S_103 = 1; otherwise 0
   inputs: Profilin [cytosol] (activates)
   Profilin catalyzes to formation of ATP bound g-actin, which is the active form of g-actin.
- IL4 [cytosol]: level 1 if S_10 = 1 and S_144 = 1 and S_12 = 1 and not (S_116 = 1 or S_48 = 1 and S_134 = 1 or S_158 = 1) or S_45 = 1; otherwise 0
   inputs: IRF4 [cytosol] (activates), FOXP3 [cytosol] (inhibits), NFAT [cytosol] (activates), TBET [cytosol] (inhibits), RUNX3 [cytosol] (activates), proliferation [cytosol] (activates), IRF1 [cytosol] (inhibits), GATA3 [cytosol] (activates)
   GATA3 is the TH2 transcription factor responsible for the cell's production of Interleukin 4. GATA3 cooperates with NFAT and proliferation to promote Interleukin 4 production. IRF4 promotes Interleukin 4 production by binding of it's promoter. FOXP3 works to inhibit Interleukin 4 through the silencing of NFAT. IRF1 inhibits interleukin 4 by binding three promoter sites and blocking the transcription of interleukin 4. TBET alone cannot inhibit Interleukin 4. TBET requires co expression of RUNX3 for maximum interferon gamma production and maximum interleukin 4 silencing. [1-8]
- Rap1 [cytosol]: level 1 if S_90 = 1 or S_167 = 1 and S_20 = 1 or S_113 = 1; otherwise 0
   inputs: EPAC [cytosol] (activates), Crk [cytosol] (activates), C3G [cytosol] (activates), PKA [cytosol] (activates)
   PKA independently activates Rap1. EPAC, a guanine-nucleotide exchange factor, independently activates Rap1. GEFs activate Rap1 when Crk is active.
- Galpha_iR [cytosol]: level 1 if S_121 = 1; otherwise 0
   inputs: Galpha_iL [extracellular] (activates)
- LAT [cytosol]: level 1 if S_149 = 1; otherwise 0
   inputs: ZAP-70 [cytosol] (activates)
   ZAP-70 phosphorylates LAT, which recruits Gads, phospholipase C?1 (PLC?1) and Grb2.
- MEK1_2 [cytosol]: level 1 if S_142 = 1 or S_58 = 1 or S_34 = 1; otherwise 0
   inputs: BRAF [cytosol] (activates), PAK [cytosol] (activates), RAF1 [cytosol] (activates)
   BRAF, RAF1,AND PAK independently activate MEK1/2 via phosphorylation.
- SOCS3 [cytosol]: level 1 if S_146 = 1; otherwise 0
   inputs: STAT3 [cytosol] (activates)
   STAT3 activates SOCS3 negative feedback loop.
- ITK [cytosol]: level 1 if S_28 = 1; otherwise 0
   inputs: SLP-76 [cytosol] (activates)
   SLP-76 recruits Itk
- STAT4 [cytosol]: level 1 if S_55 = 1 and S_57 = 1 and not (S_10 = 1) or S_172 = 1 and not (S_10 = 1); otherwise 0
   inputs: JAK2 [cytosol] (activates), Tyk2 [cytosol] (activates), P38 [cytosol] (activates), GATA3 [cytosol] (inhibits)
   JAK2, P38, and TYK2 phosphorylate STAT4 leading to activation. [2-5,7-10]. GATA3 inhibits STAT4 as an intermediate to block Interferon gamma signaling. [1,2,6]
- LIMK [cytosol]: level 1 if S_104 = 1 or S_58 = 1; otherwise 0
   inputs: ROCK [cytosol] (activates), PAK [cytosol] (activates)
   PAK and ROCK activate LIMK via phosphorylation.
- BCL10_Malt1 [cytosol]: level 1 if S_141 = 1; otherwise 0
   inputs: CARMA1 [cytosol] (activates)
   BCL10 and Malt1 form a heterodimer that is recuited by Carma1 to form a complex called CBM. [1-3] The CBM serves as an essential bridge for IKK to IKBa. [1-3]
- EPAC [cytosol]: level 1 if S_98 = 1; otherwise 0
   inputs: cAMP [cytosol] (activates)
   cAMP positively regulates EPAC.
- Arp2_3 [cytosol]: level 1 if S_153 = 1 or S_174 = 1; otherwise 0
   inputs: WAVE-2 [cytosol] (activates), N_WASP [cytosol] (activates)
   The VCA regions of WASP and WAVE-2 independently activate Arp2/3.[1-5]
- IL22 [cytosol]: level 1 if S_100 = 1 or S_44 = 1 or S_146 = 1 or S_87 = 1; otherwise 0
   inputs: STAT5 [cytosol] (activates), STAT1 [cytosol] (activates), STAT4 [cytosol] (activates), STAT3 [cytosol] (activates)
   STAT1,3,4, and 5 activate IL22 [1-3]
- STAT5_HIGH [cytosol]: level 1 if S_157 = 1 or S_49 = 1; otherwise 0
   inputs: IL4R_HIGH [cytosol] (activates), IL2R_HIGH [cytosol] (activates)
   This node represents a higher activity level of STAT5 needed for proliferation. IL2R_HIGH and IL4R_HIGH activate STAT5_HIGH to promote proliferation. [1-3]
- FAK_576_577 [cytosol]: level 1 if S_119 = 1 and S_173 = 1; otherwise 0
   inputs: FAK_Tyr397 [cytosol] (activates), Src [cytosol] (activates)
   After FAK autophosphorylation of Tyr 397, Src mediated phosphorylation of FAK occurs at Tyrosines 576 and 577 [1].
- AP1 [cytosol]: level 1 if S_14 = 1 or S_87 = 1 or S_143 = 1; otherwise 0
   inputs: STAT4 [cytosol] (activates), ERK [cytosol] (activates), JNK [cytosol] (activates)
   Erk leads to AP-1 transcription. [2] JNK phosphorylates AP1. [1-3]
- Bcl10_Carma1_MALTI [cytosol]: level 1 if S_89 = 1 and S_141 = 1; otherwise 0
   inputs: BCL10_Malt1 [cytosol] (activates), CARMA1 [cytosol] (activates)
   Carma 1 and BCL10_Malt1 associate together to form lipid rafts and help link IKK to IKBa. [1-3]
- cAMP [cytosol]: level 1 if S_27 = 1; otherwise 0
   inputs: adenyl_cyclase [cytosol] (activates)
   Adenyl_cylcase creates cAMP from ATP. [1-3]
- STAT1 [cytosol]: level 1 if S_110 = 1 and not (S_187 = 1) or S_101 = 1 and not (S_187 = 1) or S_9 = 1 and not (S_187 = 1); otherwise 0
   inputs: IFNGR [cytosol] (activates), IFNBR [cytosol] (activates), SOCS1 [cytosol] (inhibits), IL27R [cytosol] (activates)
   STAT1 is activated by IFNBR, IFNGR, and IL27R and suppressed by SOCS1 [1-8]
- IL27R [cytosol]: level 1 if S_80 = 1 and S_5 = 1 and S_188 = 1; otherwise 0
   inputs: IL27_e [extracellular] (activates), GP130 [extracellular] (activates), IL27RA [extracellular] (activates)
   IL27R requires the subchain of GP130 and IL27RA along with binding of interleukin 27. [1-3]
- IL17 [cytosol]: level 1 if S_144 = 1 and S_164 = 1 and S_146 = 1 and S_42 = 1 and S_12 = 1 and not (S_100 = 1 and S_158 = 1 or S_114 = 1 and S_158 = 1 or S_44 = 1 and S_158 = 1); otherwise 0
   inputs: STAT5 [cytosol] (inhibits), STAT1 [cytosol] (inhibits), FOXP3 [cytosol] (activates), NFAT [cytosol] (activates), STAT6 [cytosol] (inhibits), NFKB [cytosol] (activates), STAT3 [cytosol] (activates), RORGT [cytosol] (activates), proliferation [cytosol] (activates)
   STAT3, RORGT, NFAT, NFKB and proliferation all cooperate to produce IL17. [1-5] STAT1, STAT5, STAT6, can bind its promoter and inhibit IL17. [1,2]
- Profilin [cytosol]: level 1 if S_65 = 1; otherwise 0
   inputs: RIAM [cytosol] (activates)
   RIAM activates profilin by binding.
- ROCK [cytosol]: level 1 if S_179 = 1; otherwise 0
   inputs: RhoA [cytosol] (activates)
   RhoA activated Rock via binding.
- FYN [cytosol]: level 1 if S_50 = 1 and S_138 = 1 or S_68 = 1; otherwise 0
   inputs: TCR [cytosol] (activates), CAV1_scaffold [cytosol] (activates), CD3 [cytosol] (activates)
   FYN can be independently activated by CAV1 via linkage, or independently activated by CD3 chains via phosphorylation, when TCR is stimulated.
- Nck [cytosol]: level 1 if S_28 = 1; otherwise 0
   inputs: SLP-76 [cytosol] (activates)
   TCR signaling through Lck and ZAP-70 leads to the phosphorylation of SLP-76 at tyrosines 112, 128, and 145, creating binding sites for Nck [1].
- GAB2 [cytosol]: level 1 if S_71 = 1 and S_62 = 1; otherwise 0
   inputs: Grb2 [cytosol] (activates), Shc1 [cytosol] (activates)
   Grb2 activates GAB2 through binding and SHC1 activates through SHP2. [1-3]
- MKK7 [cytosol]: level 1 if S_117 = 1; otherwise 0
   inputs: TAK1 [cytosol] (activates)
   MKK7 activates TAK1 via phosphorylation.
- IFNGR [cytosol]: level 1 if S_53 = 1 and S_70 = 1 and S_155 = 1 or S_56 = 1 and S_70 = 1 and S_155 = 1; otherwise 0
   inputs: IFNGR2 [extracellular] (activates), IFNGR1 [extracellular] (activates), IFNG [cytosol] (activates), IFNG_e [extracellular] (activates)
   IFNGR requires both sub units, IFNGR1 and IFNGR2 to be activated as well as receiving a response from IFNG or IFNG_e [1-3].
- HLX [cytosol]: level 1 if S_48 = 1; otherwise 0
   inputs: TBET [cytosol] (activates)
   TBET induces HLX expression. [1-3]
- PKC [cytosol]: level 1 if S_140 = 1; otherwise 0
   inputs: DAG [cytosol] (activates)
   DAG binds to PKC to activate it.
- PKA [cytosol]: level 1 if S_98 = 1; otherwise 0
   inputs: cAMP [cytosol] (activates)
   cAMP activates the phosphorylase activity of PKA
- STAT6 [cytosol]: level 1 if S_159 = 1; otherwise 0
   inputs: IL4R [cytosol] (activates)
   IL4R phosphorylates STAT6 [1-3]
- IL15R [cytosol]: level 1 if S_4 = 1 and S_30 = 1 and S_29 = 1 and S_83 = 1; otherwise 0
   inputs: CGC [extracellular] (activates), IL2RB [extracellular] (activates), IL15RA [extracellular] (activates), IL15_e [extracellular] (activates)
   IL15R requires the subchains IL15RA, CGC and IL2RB to bind to interleukin 15. [1-3]
- IRF1 [cytosol]: level 1 if S_100 = 1; otherwise 0
   inputs: STAT1 [cytosol] (activates)
   STAT1 activates IRF1. [1-3]
- TAK1 [cytosol]: level 1 if S_39 = 1; otherwise 0
   inputs: TRAF6 [cytosol] (activates)
   TRAF6 activates TAK1 by ubiquination
- PLCg [cytosol]: level 1 if S_78 = 1 or S_149 = 1 or S_86 = 1; otherwise 0
   inputs: ZAP-70 [cytosol] (activates), LAT [cytosol] (activates), ITK [cytosol] (activates)
   ITK, LAT, and ZAP-70 independently activate PLCg.
- FAK_Tyr397 [cytosol]: level 1 if S_7 = 1; otherwise 0
   inputs: Bintegrin [cytosol] (activates)
   Autophosphorylation of FAK occurs at Tyrosine residue 397 upon integrin stimulation
- Ca2+ [cytosol]: level 1 if S_26 = 1; otherwise 0
   inputs: IP3 [cytosol] (activates)
   Upon IP3 receptor binding. Ca2+ stores in the Endoplasmic Reticulum are released into the cytoplasm. [1-3]
- IL18R1 [cytosol]: level 1 if S_132 = 1; otherwise 0
   inputs: IL18_e [extracellular] (activates)
   Intleukin 18 binds to IL18R1 [1-3]
- Cas [cytosol]: level 1 if S_95 = 1 and S_7 = 1; otherwise 0
   inputs: Bintegrin [cytosol] (activates), FAK_576_577 [cytosol] (activates)
   Cas is (dependently) phosphorylated by FAK upon integrin clustering.
- Paxillin [cytosol]: level 1 if S_95 = 1; otherwise 0
   inputs: FAK_576_577 [cytosol] (activates)
   FAK activates paxillin via phosphorylation.
- PI3K [cytosol]: level 1 if S_69 = 1 or S_59 = 1 or S_133 = 1 or S_95 = 1 or S_108 = 1 or S_54 = 1 and S_163 = 1; otherwise 0
   inputs: SHP2 [cytosol] (activates), CD28 [cytosol] (activates), GAB2 [cytosol] (activates), ICOS [cytosol] (activates), IL2R [cytosol] (activates), Ras [cytosol] (activates), FAK_576_577 [cytosol] (activates)
   FAK, GAB2, IL2R, and SHP2 independently activate PI3K. CD28 and ICOS activates PI3K when both are active.
- CD26 [cytosol]: level 1 if S_68 = 1; otherwise 0
   inputs: CAV1_scaffold [cytosol] (activates)
   CD26 binds CAV1 and phosphorylates it.
- GSK-3b [cytosol]: level 1 if not (S_170 = 1) or not (S_170 = 1); otherwise 0
   inputs: AKT [cytosol] (inhibits)
   AKT inhibits GSK3-B by phosphorylation. [1-5]
- ERM [cytosol]: level 1 if S_87 = 1; otherwise 0
   inputs: STAT4 [cytosol] (activates)
   STAT4 induces transcription of the ERM gene. [1,2]
- IKB [cytosol]: level 1 if not (S_21 = 1) or not (S_21 = 1); otherwise 0
   inputs: IKKcomplex [cytosol] (inhibits)
   IKK complex degrades IKB which allows NFKB to translocate to the nucleus. [1-3]
- GalphaS_R [cytosol]: level 1 if S_156 = 1; otherwise 0
   inputs: GalphaS_L [extracellular] (activates)
- SHP2 [cytosol]: level 1 if S_30 = 1 or S_108 = 1; otherwise 0
   inputs: GAB2 [cytosol] (activates), IL2RB [extracellular] (activates)
   GAB2 and IL2RB independently activate SHP-2.
- RUNX3 [cytosol]: level 1 if S_48 = 1 and not (S_10 = 1); otherwise 0
   inputs: TBET [cytosol] (activates), GATA3 [cytosol] (inhibits)
   GATA3 inhibits RUNX3, and TBET activates RUNX3 [1-5]
- IRSp53 [cytosol]: level 1 if S_178 = 1; otherwise 0
   inputs: rac1 [cytosol] (activates)
   Rac1 binds to IRSp53, allowing effector function of the complex to be carried out.
- IL12RB2 [cytosol]: level 1 if S_184 = 1; otherwise 0
   inputs: STAT6 [cytosol] (inhibits), IL12_e [extracellular] (activates)
   IL12RB2 is a subchain of the interleukin 12 receptor [1]. STAT6 is responsible for inhibiting the interleukin 12 pathway by inhibition of IL12RB2. [2]
- TCR [cytosol]: level 1 if S_13 = 1 and S_54 = 1; otherwise 0
   inputs: APC [extracellular] (activates), CD28 [cytosol] (activates)
   TCR is activated by APC if CD28 provides a costimulation signal.
- DAG [cytosol]: level 1 if S_118 = 1 or S_46 = 1; otherwise 0
   inputs: PLCg [cytosol] (activates), PLCb [cytosol] (activates)
   DAG is a product of PLCg via enzymatic conversion
- CARMA1 [cytosol]: level 1 if S_112 = 1 or S_127 = 1; otherwise 0
   inputs: PKC [cytosol] (activates), CD26 [cytosol] (activates)
   Carma1 binds with the dimeric tale of CD26 in the cytosol and is activated by phosphorylation from PKC. [1-3]
- RAF1 [cytosol]: level 1 if S_59 = 1; otherwise 0
   inputs: Ras [cytosol] (activates)
   RAF1 is is activated by binding of Ras.
- JNK [cytosol]: level 1 if S_109 = 1 or S_16 = 1 or S_178 = 1 and S_20 = 1; otherwise 0
   inputs: MKK7 [cytosol] (activates), rac1 [cytosol] (activates), MEK4 [cytosol] (activates), Crk [cytosol] (activates)
   Rac1 activates JNK dependent on Crk. MEK4 and MKK7 activate JNK independently.
- NFAT [cytosol]: level 1 if S_54 = 1 and S_138 = 1 or S_138 = 1 and S_54 = 1 or S_8 = 1 and S_55 = 1 and not (S_128 = 1); otherwise 0
   inputs: TCR [cytosol] (activates), CD28 [cytosol] (activates), Calcineurin [cytosol] (activates), P38 [cytosol] (activates), GSK-3b [cytosol] (inhibits)
   Calcineurin cooperates with P38 to activate NFAT. CD28 and TCR, once engaged, signal to activate NFAT. GSK3-b inhibits NFAT activity. [1-6]
- STAT3 [cytosol]: level 1 if S_51 = 1 or S_101 = 1 or S_185 = 1 or S_162 = 1 or S_73 = 1; otherwise 0
   inputs: IL10R [cytosol] (activates), IL6R [cytosol] (activates), IL23R [cytosol] (activates), IL21R [cytosol] (activates), IL27R [cytosol] (activates)
   IL10R, IL21R, IL23R, IL27R, and IL6R induce activation of STAT3  [1-4]
- F_Actin [cytosol]: level 1 if S_91 = 1 and S_74 = 1; otherwise 0
   inputs: Arp2_3 [cytosol] (activates), Cofilin [cytosol] (inhibits), G_Actin [cytosol] (activates)
- ZAP-70 [cytosol]: level 1 if S_182 = 1 and S_50 = 1; otherwise 0
   inputs: ITAMS [cytosol] (activates), CD3 [cytosol] (activates)
   ZAP-70 binds to the CD3 domain and is phosphorylated by ITAMS.
- GADD45G [cytosol]: level 1 if S_184 = 1 or S_50 = 1; otherwise 0
   inputs: CD3 [cytosol] (activates), IL12_e [extracellular] (activates)
   CD3 can activate GADD45G through an unclear mechanism. IL12 has an influence of expression on GADD45G. [1-4]
- Cdc42 [cytosol]: level 1 if S_167 = 1 or S_60 = 1; otherwise 0
   inputs: RhoGEF [cytosol] (activates), C3G [cytosol] (activates)
   Galpha I receptor, GEFs, rac1, and RhoGEFs activate cdc42 independently.
- WAVE-2 [cytosol]: level 1 if S_135 = 1 and S_178 = 1; otherwise 0
   inputs: rac1 [cytosol] (activates), IRSp53 [cytosol] (activates)
   IRSp53 transmits a signal from Rac1 to WAVE2 through the formation of a ternaryRac-IRSp53-WAVE2. Activation of WAVE-2 is dependent on both rac1 and IRSp53 being active.
- RASgrp [cytosol]: level 1 if S_140 = 1; otherwise 0
   inputs: DAG [cytosol] (activates)
   RASgrp is activated upon DAG binding.
- IL4R_HIGH [cytosol]: level 1 if S_79 = 1 and S_4 = 1 and S_40 = 1 or S_75 = 1 and S_4 = 1 and S_40 = 1; otherwise 0
   inputs: CGC [extracellular] (activates), IL4RA_HIGH [cytosol] (activates), IL4_e [extracellular] (activates), IL4 [cytosol] (activates)
   CGC an IL4RA are subunits of the IL4R and their activity is required for IL4R to function. [1-3] IL4, whether internal or external, binds to the receptor. [1-3]
- FOXP3 [cytosol]: level 1 if S_144 = 1 and S_44 = 1 and S_158 = 1 or S_17 = 1 and S_44 = 1 and S_144 = 1 and not (S_146 = 1 and S_42 = 1 or S_100 = 1); otherwise 0
   inputs: STAT5 [cytosol] (activates), STAT1 [cytosol] (inhibits), FOXP3 [cytosol] (activates), NFAT [cytosol] (activates), STAT3 [cytosol] (inhibits), RORGT [cytosol] (activates), SMAD3 [cytosol] (activates)
   FOXP3 is activated by NFAT,STAT5,SMAD3,FOXP3 and inhibited by STAT1, STAT3, and RORGT. [1-9]
- IL4R [cytosol]: level 1 if S_75 = 1 and S_4 = 1 and S_67 = 1 or S_79 = 1 and S_4 = 1 and S_67 = 1; otherwise 0
   inputs: CGC [extracellular] (activates), IL4RA [cytosol] (activates), IL4 [cytosol] (activates), IL4_e [extracellular] (activates)
   IL4R requires the common gamma chain (CGC) and IL4 Alpha subchains to be active in order to bind Interleukin 4. [1] This activation is for the intermediate interleukin 4 response [1]
- IL21 [cytosol]: level 1 if S_144 = 1 and S_146 = 1 and S_12 = 1; otherwise 0
   inputs: NFAT [cytosol] (activates), STAT3 [cytosol] (activates), proliferation [cytosol] (activates)
   STAT3 is the main activator of IL21 production but requires NFAT and proliferation. [1-4]
- Dec2 [cytosol]: level 1 if S_10 = 1; otherwise 0
   inputs: GATA3 [cytosol] (activates)
   Gata3 induces the transcription factor Bhlhe41 that encodes for Dec2. [1-3]
- IL21R [cytosol]: level 1 if S_160 = 1 and S_4 = 1 and S_80 = 1 or S_24 = 1 and S_4 = 1 and S_80 = 1; otherwise 0
   inputs: CGC [extracellular] (activates), IL21 [cytosol] (activates), IL21_e [extracellular] (activates), GP130 [extracellular] (activates)
   IL21 binds to IL21R and requires CGC and GP130 for interleukin 21 signaling. [1-4]
- ICOS [cytosol]: level 1 if S_13 = 1; otherwise 0
   inputs: APC [extracellular] (activates)
   ICOS is a co-stimulator on T helper cells that interacts with Antigen presenting cells. [1-3]
- NFKB [cytosol]: level 1 if not (S_130 = 1 or S_158 = 1) or not (S_130 = 1 or S_158 = 1); otherwise 0
   inputs: IKB [cytosol] (inhibits), FOXP3 [cytosol] (inhibits)
   NFKB is active until inactivated in this model. FOXP3 and IKB can inactivate NFKB [1-4]
- TGFBR [cytosol]: level 1 if S_33 = 1 or S_120 = 1; otherwise 0
   inputs: TGFB [cytosol] (activates), TGFB_e [extracellular] (activates)
   Transforming growth factor beta binds with the receptor to activate the TGFB signal transduction pathway.
- Gads [cytosol]: level 1 if S_78 = 1; otherwise 0
   inputs: LAT [cytosol] (activates)
   Gads it activated upon association with LAT
- C3G [cytosol]: level 1 if S_20 = 1; otherwise 0
   inputs: Crk [cytosol] (activates)
   Crk binds to C3G and activates it.
- IL23 [cytosol]: level 1 if S_144 = 1 and S_146 = 1 and S_12 = 1; otherwise 0
   inputs: NFAT [cytosol] (activates), STAT3 [cytosol] (activates), proliferation [cytosol] (activates)
   IL23 is activated by STAT3, but needs NFAT and proliferation. [1-3]
- MEK3 [cytosol]: level 1 if S_37 = 1; otherwise 0
   inputs: MEKK4 [cytosol] (activates)
   MEK3 is activated by MEKK4 via phosphorylation.
- AKT [cytosol]: level 1 if S_11 = 1; otherwise 0
   inputs: PDK1 [cytosol] (activates)
   PDK1 phosphorylates AKT.[1-4]
- ATF2 [cytosol]: level 1 if S_55 = 1; otherwise 0
   inputs: P38 [cytosol] (activates)
   ATF2 is phosphorylated and activated by P38 (Mapk14). [1-3]
- JAK2 [cytosol]: level 1 if S_38 = 1 and S_137 = 1; otherwise 0
   inputs: IL12RB1 [cytosol] (activates), IL12RB2 [cytosol] (activates), SOCS3 [cytosol] (inhibits)
   IL12RB1 and IL12RB2 come together to bind JAK2. [1-3] SOCS3 inhibits JAK2 by binding the STAT4 docking site of JAK2[5-7]
- Src [cytosol]: level 1 if S_119 = 1 or S_7 = 1; otherwise 0
   inputs: Bintegrin [cytosol] (activates), FAK_Tyr397 [cytosol] (activates)
   Src is independently activated by Integrins and FAK Y397.
- N_WASP [cytosol]: level 1 if S_107 = 1 and S_183 = 1 or S_152 = 1; otherwise 0
   inputs: Nck [cytosol] (activates), Vav [cytosol] (activates), Cdc42 [cytosol] (activates)
   cdc42 activates WASP independently. Upon TCR-APC engagement, Nck activates WASP only when Vav1 is active (through phosphorylation of SLP-76).
- GADD45B [cytosol]: level 1 if S_184 = 1 and S_138 = 1; otherwise 0
   inputs: TCR [cytosol] (activates), IL12_e [extracellular] (activates)
   IL12_e has an influence on the expression of GADD45B and TCR can activate it through CD3. [1-4]
- IL2 [cytosol]: level 1 if S_164 = 1 and not (S_44 = 1 and S_114 = 1 or S_48 = 1 and S_164 = 1) or S_144 = 1 and not (S_158 = 1) and not (S_44 = 1 and S_114 = 1 or S_48 = 1 and S_164 = 1); otherwise 0
   inputs: STAT5 [cytosol] (inhibits), FOXP3 [cytosol] (inhibits), STAT6 [cytosol] (activates), NFAT [cytosol] (activates), TBET [cytosol] (inhibits), NFKB [cytosol] (activates)
   IL2 requires STAT5 and STAT6 to be produced. It also requires that FOXP3 and TBET are in active. [1-6]
- rac1 [cytosol]: level 1 if S_183 = 1 or S_35 = 1 or S_20 = 1 and S_125 = 1 or S_22 = 1; otherwise 0
   inputs: NOS2A [cytosol] (activates), Crk [cytosol] (activates), was [cytosol] (activates), Paxillin [cytosol] (activates), Vav [cytosol] (activates)
   Crk translocates rac1 by a paxillin-Crk complex. NOS2A, Vav, and was independently activate rac1.
- RhoA [cytosol]: level 1 if S_68 = 1 or S_60 = 1; otherwise 0
   inputs: RhoGEF [cytosol] (activates), CAV1_scaffold [cytosol] (activates)
   RhoGEF and CAV1 independently activated RhoA.
- IL22R [cytosol]: level 1 if S_106 = 1; otherwise 0
   inputs: IL22_e [extracellular] (activates)
   IL22_e binds to IL22R [1-3]
- CD4 [cytosol]: level 1 if S_138 = 1 and S_50 = 1 and S_150 = 1; otherwise 0
   inputs: TCR [cytosol] (activates), CD3 [cytosol] (activates), MHC_II [extracellular] (activates)
- ITAMS [cytosol]: level 1 if S_36 = 1; otherwise 0
   inputs: Lck [cytosol] (activates)
   Lck phosphorylates ITAMS
- Vav [cytosol]: level 1 if S_28 = 1; otherwise 0
   inputs: SLP-76 [cytosol] (activates)
   SLP-76 activates Vav via Tyrosine phosphorylation.
- IL6R [cytosol]: level 1 if S_80 = 1 and S_136 = 1 and S_177 = 1; otherwise 0
   inputs: IL6RA [extracellular] (activates), IL6_e [extracellular] (activates), GP130 [extracellular] (activates)
   IL6R requires subchains IL6RA and GP130 to bind IL6 [1].
- JAK1 [cytosol]: level 1 if S_180 = 1 and not (S_85 = 1) or S_69 = 1 and not (S_85 = 1) or S_23 = 1 and not (S_85 = 1) or S_32 = 1 and not (S_85 = 1); otherwise 0
   inputs: IL9R [cytosol] (activates), JAK3 [cytosol] (activates), IL22R [cytosol] (activates), IL2R [cytosol] (activates), SOCS3 [cytosol] (inhibits)
   IL22R,IL2R,IL9R, and JAK3 activate JAK1. [1,2,3,6,7]. SOCS3 inhibits JAK1.[3-5]
- SOCS1 [cytosol]: level 1 if S_114 = 1 or S_146 = 1; otherwise 0
   inputs: STAT6 [cytosol] (activates), STAT3 [cytosol] (activates)
   STAT3 and STAT6 activate SOCS1 [1-5]